Reaction: Na(+) [side 1] + chloride [side 1] + L-arginine [side 1] = Na(+) [side 2] + chloride [side 2] + L-arginine [side 2]
Mass and charge balanced. Transport between compartments.
Compounds:
- Na(+) (MNXM27; chebi:29101), Na, charge 1, SMILES [Na+]
- chloride (MNXM735978; chebi:17996), Cl, charge -1, SMILES [Cl-]
- L-arginine (MNXM739527; chebi:32682), C6H15N4O2, charge 1, SMILES NC(=[NH2+])NCCC[C@H]([NH3+])C(=O)[O-]

The same reaction in each source database:
- BiGG: L-Arginine [cytosol] + Chloride [cytosol] + Sodium [cytosol] = L-Arginine [extracellular] + Chloride [extracellular] + Sodium [extracellular]
- VMH: Sodium [extracellular] + L-arginine [extracellular] + Chloride [extracellular] => Sodium [cytosol] + L-arginine [cytosol] + Chloride [cytosol]

Names: Arginine Transport by B0At3

Source identifiers: BiGG ARGB0AT3tc, VMH ARGB0AT3tc
MetaNetX MNXR154716
